Automatic matches of the figure's words to Homo sapiens gene names (unchecked): CREB3L2, CREB3L4, MCL1, JAK2, CREM, ATF2, ATF1, CREB3L3, CREB1, TYK2, JAK1, CREB3L1, CREB5, CREB3, JAK3, IL6

Caption: IL-6 regulates Mcl-1L expression through the IL-6 dependent JAK/PI3K/Akt/CREB activation pathway in rat hepatocytes.
Paper: IL-6 Regulates Mcl-1L Expression through the JAK/PI3K/Akt/CREB Signaling Pathway in Hepatocytes: Implication of an Anti-Apoptotic Role during Liver Regeneration. Chia-Hung Chou, et al. PLoS One. 2013;8(6):e66268. PMC3692501, F7
Pathway figure: IL-6 Regulates Mcl-1L Expression through the JAK/PI3K/Akt/CREB Signaling Pathway in Hepatocytes: Implication of an Anti-Apoptotic Role during Liver Regeneration
